# SELE
Organism: Homo sapiens
Identifier: P16581
Protein name: E-selectin

Regulation collected from pathway and interaction resources:
SELPLG (P-selectin glycoprotein ligand 1) activates SELE [CellChatDB, CellPhoneDB, CellTalkDB, Fantom5, HPMR, HPRD, ICELLNET, KEGG, Ramilowski2015, SIGNOR, STRING, Wang, connectomeDB2020, iTALK; PMID 26124272, 11402070, 8621728, 9128259, 9024699]
CD44 (CD44 antigen) acts on SELE [HPRD, ICELLNET, connectomeDB2020; PMID 11402070, 29777742]
ANPEP (Aminopeptidase N) acts on SELE [ICELLNET, connectomeDB2020; PMID 29777742]
ATF2+JUN complex activates SELE [SPIKE; PMID 9317150]
BSG (Basigin) acts on SELE [CellTalkDB, Cellinker, ICELLNET, LRdb, connectomeDB2020; PMID 19443639]
CD34 (Hematopoietic progenitor cell antigen CD34) acts on SELE [ICELLNET, connectomeDB2020; PMID 29296932]
CEACAM1 (Cell adhesion molecule CEACAM1) acts on SELE [CellPhoneDB, CellTalkDB, ICELLNET, connectomeDB2020; PMID 1378450]
GLG1 (Golgi apparatus protein 1) acts on SELE [CellPhoneDB, HPRD, ICELLNET, KEGG, Wang, connectomeDB2020; PMID 11404363]
PODXL2 (Podocalyxin-like protein 2) acts on SELE [CellPhoneDB, ICELLNET; PMID 18606703]
PTK2 (Focal adhesion kinase 1) acts on SELE [HPRD, InnateDB, PhosphoPoint; PMID 8609175]
PTPN11 (Tyrosine-protein phosphatase non-receptor type 11) acts on SELE [DEPOD, HPRD, InnateDB; PMID 11602579]
SERPING1 (Plasma protease C1 inhibitor) acts on SELE [CellTalkDB, Cellinker, Fantom5, HPRD, ICELLNET, InnateDB, Ramilowski2015, connectomeDB2020, iTALK; PMID 14568956]
Signalling regulators without a cited paper, each activates SELE: ATF2, CSF3, IL1A, IL1B, IL3, JUN, PRKCA, PRKCB, PRKCD, PRKCE, PRKCG, PRKCH, PRKCQ, RELA, TNF [Wang]; NFKB1 [KEGG, Wang]
Signalling regulators without a cited paper, each inhibits SELE: NR3C1 [Wang]
NFKB1 complex induces transcription of SELE [DoRothEA-A, ExTRI, HTRI, TFactS, TRRUST; PMID 10090829, 10706725, 10946302, 11827962, 12408953, 12885753, 1385398, 17371946, 18802097, 19422386, 21659524, 23042817, 24702436, 7520524, 7523851, 7692236, 8392092, 8554599, 8867672, 8878392, 9016563, 9092569, 9277499, 9317150, 9374789, 9850083]
NFKB1+NFKB2 complex induces transcription of SELE [DoRothEA-A, ExTRI, HTRI, TFactS, TRRUST; PMID 10090829, 10706725, 10946302, 11827962, 12408953, 12885753, 1385398, 17371946, 18802097, 19422386, 21659524, 23042817, 24702436, 7520524, 7523851, 7692236, 8392092, 8554599, 8867672, 8878392, 9016563, 9092569, 9277499, 9317150, 9374789, 9850083]
NFKB1+REL complex induces transcription of SELE [DoRothEA-A, ExTRI, HTRI, TFactS, TRRUST; PMID 10090829, 10706725, 10946302, 11827962, 12408953, 12885753, 1385398, 17371946, 18802097, 19422386, 21659524, 23042817, 24702436, 7520524, 7523851, 7692236, 8392092, 8554599, 8867672, 8878392, 9016563, 9092569, 9277499, 9317150, 9374789, 9850083]
NFKB1+RELA complex induces transcription of SELE [DoRothEA-A, ExTRI, HTRI, TFactS, TRRUST; PMID 10090829, 10706725, 10946302, 11827962, 12408953, 12885753, 1385398, 17371946, 18802097, 19422386, 21659524, 23042817, 24702436, 7520524, 7523851, 7692236, 8392092, 8554599, 8867672, 8878392, 9016563, 9092569, 9277499, 9317150, 9374789, 9850083]
NFKB1+RELB complex induces transcription of SELE [DoRothEA-A, ExTRI, HTRI, TFactS, TRRUST; PMID 10090829, 10706725, 10946302, 11827962, 12408953, 12885753, 1385398, 17371946, 18802097, 19422386, 21659524, 23042817, 24702436, 7520524, 7523851, 7692236, 8392092, 8554599, 8867672, 8878392, 9016563, 9092569, 9277499, 9317150, 9374789, 9850083]
NFKB2 complex induces transcription of SELE [DoRothEA-A, ExTRI, HTRI, TFactS, TRRUST; PMID 10090829, 10706725, 10946302, 11827962, 12408953, 12885753, 1385398, 17371946, 18802097, 19422386, 21659524, 23042817, 24702436, 7520524, 7523851, 7692236, 8392092, 8554599, 8867672, 8878392, 9016563, 9092569, 9277499, 9317150, 9374789, 9850083]
NFKB2+REL complex induces transcription of SELE [DoRothEA-A, ExTRI, HTRI, TFactS, TRRUST; PMID 10090829, 10706725, 10946302, 11827962, 12408953, 12885753, 1385398, 17371946, 18802097, 19422386, 21659524, 23042817, 24702436, 7520524, 7523851, 7692236, 8392092, 8554599, 8867672, 8878392, 9016563, 9092569, 9277499, 9317150, 9374789, 9850083]
NFKB2+RELA complex induces transcription of SELE [DoRothEA-A, ExTRI, HTRI, TFactS, TRRUST; PMID 10090829, 10706725, 10946302, 11827962, 12408953, 12885753, 1385398, 17371946, 18802097, 19422386, 21659524, 23042817, 24702436, 7520524, 7523851, 7692236, 8392092, 8554599, 8867672, 8878392, 9016563, 9092569, 9277499, 9317150, 9374789, 9850083]
NFKB2+RELB complex induces transcription of SELE [DoRothEA-A, ExTRI, HTRI, TFactS, TRRUST; PMID 10090829, 10706725, 10946302, 11827962, 12408953, 12885753, 1385398, 17371946, 18802097, 19422386, 21659524, 23042817, 24702436, 7520524, 7523851, 7692236, 8392092, 8554599, 8867672, 8878392, 9016563, 9092569, 9277499, 9317150, 9374789, 9850083]
REL complex induces transcription of SELE [DoRothEA-A, ExTRI, HTRI, TFactS, TRRUST; PMID 10090829, 10706725, 10946302, 11827962, 12408953, 12885753, 1385398, 17371946, 18802097, 19422386, 21659524, 23042817, 24702436, 7520524, 7523851, 7692236, 8392092, 8554599, 8867672, 8878392, 9016563, 9092569, 9277499, 9317150, 9374789, 9850083]
RELA complex induces transcription of SELE [DoRothEA-A, ExTRI, HTRI, TFactS, TRRUST; PMID 10090829, 10706725, 10946302, 11827962, 12408953, 12885753, 1385398, 17371946, 18802097, 19422386, 21659524, 23042817, 24702436, 7520524, 7523851, 7692236, 8392092, 8554599, 8867672, 8878392, 9016563, 9092569, 9277499, 9317150, 9374789, 9850083]
RELA+RELB complex induces transcription of SELE [DoRothEA-A, ExTRI, HTRI, TFactS, TRRUST; PMID 10090829, 10706725, 10946302, 11827962, 12408953, 12885753, 1385398, 17371946, 18802097, 19422386, 21659524, 23042817, 24702436, 7520524, 7523851, 7692236, 8392092, 8554599, 8867672, 8878392, 9016563, 9092569, 9277499, 9317150, 9374789, 9850083]
RELB complex induces transcription of SELE [DoRothEA-A, ExTRI, HTRI, TFactS, TRRUST; PMID 10090829, 10706725, 10946302, 11827962, 12408953, 12885753, 1385398, 17371946, 18802097, 19422386, 21659524, 23042817, 24702436, 7520524, 7523851, 7692236, 8392092, 8554599, 8867672, 8878392, 9016563, 9092569, 9277499, 9317150, 9374789, 9850083]
REL+RELA complex induces transcription of SELE [DoRothEA-A, ExTRI, HTRI, TFactS, TRRUST; PMID 10090829, 10706725, 10946302, 11827962, 12408953, 12885753, 1385398, 17371946, 18802097, 19422386, 21659524, 23042817, 24702436, 7520524, 7523851, 7692236, 8392092, 8554599, 8867672, 8878392, 9016563, 9092569, 9277499, 9317150, 9374789, 9850083]
REL+RELB complex induces transcription of SELE [DoRothEA-A, ExTRI, HTRI, TFactS, TRRUST; PMID 10090829, 10706725, 10946302, 11827962, 12408953, 12885753, 1385398, 17371946, 18802097, 19422386, 21659524, 23042817, 24702436, 7520524, 7523851, 7692236, 8392092, 8554599, 8867672, 8878392, 9016563, 9092569, 9277499, 9317150, 9374789, 9850083]
RELA (Transcription factor p65) induces transcription of SELE [DoRothEA-A, ExTRI, HTRI, HTRIdb, IntAct, JASPAR, KEGG, RegNetwork, TFactS, TRED, TRRD, TRRUST, DoRothEA confidence A; PMID 10946302, 11827962, 12408953, 12885753, 17371946, 19422386, 23042817, 8867672, 8878392]
NFKB1 (Nuclear factor NF-kappa-B p105 subunit) induces transcription of SELE [DoRothEA-A, ExTRI, HTRI, HTRIdb, KEGG, RegNetwork, TFactS, TRED, TRRD, TRRUST, DoRothEA confidence A; PMID 10946302, 12408953, 12885753, 19422386, 7520524, 8867672, 8878392]
FOSB+JUN complex induces transcription of SELE [ExTRI, NTNU.Curated; PMID 12408953, 18761727, 9103451, 9317150]
FOSB+JUNB complex induces transcription of SELE [ExTRI, NTNU.Curated; PMID 12408953, 18761727, 9103451, 9317150]
FOSB+JUND complex induces transcription of SELE [ExTRI, NTNU.Curated; PMID 12408953, 18761727, 9103451, 9317150]
FOSL1+JUN complex induces transcription of SELE [ExTRI, NTNU.Curated; PMID 12408953, 18761727, 9103451, 9317150]
FOSL1+JUNB complex induces transcription of SELE [ExTRI, NTNU.Curated; PMID 12408953, 18761727, 9103451, 9317150]
FOSL1+JUND complex induces transcription of SELE [ExTRI, NTNU.Curated; PMID 12408953, 18761727, 9103451, 9317150]
FOSL2+JUN complex induces transcription of SELE [ExTRI, NTNU.Curated; PMID 12408953, 18761727, 9103451, 9317150]
FOSL2+JUNB complex induces transcription of SELE [ExTRI, NTNU.Curated; PMID 12408953, 18761727, 9103451, 9317150]
FOSL2+JUND complex induces transcription of SELE [ExTRI, NTNU.Curated; PMID 12408953, 18761727, 9103451, 9317150]
FOS+JUN complex induces transcription of SELE [ExTRI, NTNU.Curated; PMID 12408953, 18761727, 9103451, 9317150]
FOS+JUNB complex induces transcription of SELE [ExTRI, NTNU.Curated; PMID 12408953, 18761727, 9103451, 9317150]
FOS+JUND complex induces transcription of SELE [ExTRI, NTNU.Curated; PMID 12408953, 18761727, 9103451, 9317150]
HMGA1 (High mobility group protein HMG-I/HMG-Y) induces transcription of SELE [ExTRI, NTNU.Curated; PMID 10090829, 7520524, 7523851, 9016563]
JUN complex induces transcription of SELE [ExTRI, NTNU.Curated; PMID 12408953, 18761727, 9103451, 9317150]
JUNB complex induces transcription of SELE [ExTRI, NTNU.Curated; PMID 12408953, 18761727, 9103451, 9317150]
JUNB+JUND complex induces transcription of SELE [ExTRI, NTNU.Curated; PMID 12408953, 18761727, 9103451, 9317150]
JUND complex induces transcription of SELE [ExTRI, NTNU.Curated; PMID 12408953, 18761727, 9103451, 9317150]
JUN+JUNB complex induces transcription of SELE [ExTRI, NTNU.Curated; PMID 12408953, 18761727, 9103451, 9317150]
JUN+JUND complex induces transcription of SELE [ExTRI, NTNU.Curated; PMID 12408953, 18761727, 9103451, 9317150]
ATF2 (Cyclic AMP-dependent transcription factor ATF-2) induces transcription of SELE [ExTRI, NTNU.Curated, RegNetwork, TRED, DoRothEA confidence D; PMID 10090829, 9317150]
HOXA9 (Homeobox protein Hox-A9) induces transcription of SELE [ExTRI, TRRUST, DoRothEA confidence D; PMID 17452460, 22269951]
JUN (Transcription factor Jun) induces transcription of SELE [ExTRI, KEGG, NTNU.Curated, RegNetwork, TRED, DoRothEA confidence A; PMID 9103451, 9317150]
KLF4 (Krueppel-like factor 4) represses transcription of SELE [ExTRI, GEREDB, NTNU.Curated; PMID 17209004, 24470523]
ATF3 (Cyclic AMP-dependent transcription factor ATF-3) represses transcription of SELE [ARACNe-GTEx, ExTRI, TRRUST, DoRothEA confidence A; PMID 10964678]
E2F1 (Transcription factor E2F1) induces transcription of SELE [ExTRI, NTNU.Curated; PMID 22240023]
ETS1 (Protein C-ets-1) induces transcription of SELE [ExTRI, NTNU.Curated; PMID 18761727]
FOXP3 (Forkhead box protein P3) regulates transcription of SELE [HTRIdb; PMID 20554955]
PPARA (Peroxisome proliferator-activated receptor alpha) represses transcription of SELE [ExTRI, NTNU.Curated; PMID 10964678]
REL (Proto-oncogene c-Rel) induces transcription of SELE [DoRothEA-A, ExTRI, HTRI, HTRIdb, JASPAR, TRRUST, DoRothEA confidence A; PMID 12408953]
SIRT1 (NAD-dependent protein deacetylase sirtuin-1) induces transcription of SELE [TRRUST; PMID 21810449]
STAT6 (Signal transducer and activator of transcription 6) represses transcription of SELE [ExTRI, TRRUST, DoRothEA confidence D; PMID 9092569]
hsa-miR-31 targets the mRNA of SELE [miRTarBase; PMID 19949084]
Small molecules without a cited paper, each acts on SELE: 3385, 60953 [CancerDrugsDB]
Dephosphorylation at Tyr603 by PTPN11 [DEPOD; PMID 11602579]
Binding partners, no direction known: ACTN2 [HPRD, SPIKE; PMID 8609175, 16713569]; FOS [KEGG]; PLCG1 [HPRD, InnateDB; PMID 12960351]; PXN [HPRD, InnateDB; PMID 8609175]; SELL [HPMR, HPRD, InnateDB; PMID 9024699]; VCL [HPRD, InnateDB; PMID 8609175]

Intercellular roles and location: adhesion, cell adhesion, cell surface, cell surface ligand, extracellular, intracellular, plasma membrane, plasma membrane transmembrane, transmembrane, transmembrane predicted